(+)-Germacrene D
KEGG compound C19619

Properties
- Formula: C15H24
- Exact mass: 204.1878
- Mol weight: 204.3511

Reactions
- trans,trans-Farnesyl diphosphate <=> (+)-Germacrene D + Diphosphate (R09558, EC 4.2.3.77)

Classification
- Phytochemical compounds > Terpenoids > Sesquiterpenoids (C15) > Germacrenes

Cross-references
- PubChem: 135626107
- ChEMBL: CHEMBL1836650
